A KEGG ortholog group

The ortholog described above: XK-related protein 5
KEGG ortholog K26812
Symbol: XKR5

Genes in model organisms:
Homo sapiens (human): XKR5
